PRPS1 (Homo sapiens): relations recorded in PhosphoSitePlus

PRPS1 has its phosphorylation controlled by CDK1 [PMID 27251275, 31253668]; LATS1 [PMID 34465890]; LATS2 [PMID 34465890]; PRKAA1 [PMID 20068231, 20833797, 20860994, 23312004, 29074724]; TBK1 [PMID 34343500].